Fgfrl1 (MGI:MGI:2150920)
GO-CAM causal activity model. Organism: Mus musculus.

Annotated activities:
- Fgfrl1 has fibroblast growth factor binding; input Fgf2 [physical interaction: PMID 12813049]
- Fgfrl1 acts causally upstream of or within skeletal system development (results in development of facial bone) [mutant phenotype: PMID 19383940]
- Fgfrl1 acts causally upstream of or within diaphragm development (results in development of diaphragm) [mutant phenotype: PMID 17986259]
- Fgfrl1 acts causally upstream of or within cell surface receptor signaling pathway [sequence alignment: PMID 11418238]
- Fgfrl1 acts causally upstream of or within negative regulation of fibroblast growth factor receptor signaling pathway [curator inference: PMID 11418238]
- Fgfrl1 acts causally upstream of or within negative regulation of cell population proliferation [direct assay: PMID 12813049]
- Fgfrl1 acts causally upstream of or within ventricular septum morphogenesis [mutant phenotype: PMID 19383940]
- Fgfrl1 acts causally upstream of or within skeletal system development (results in development of pelvic girdle skeleton) [mutant phenotype: PMID 19383940]
- Fgfrl1 acts causally upstream of or within skeletal system development (results in development of axial skeleton) [mutant phenotype: PMID 19383940]
- Fgfrl1 acts causally upstream of or within heart valve morphogenesis [mutant phenotype: PMID 19383940]
- Fgfrl1 has non-tyrosine kinase fibroblast growth factor receptor activity [sequence alignment: PMID 11418238]
Other statements:
- Fgfrl1 (located in plasma membrane) [direct assay: PMID 12813049]
- Fgfrl1 (located in plasma membrane) [sequence alignment: PMID 11418238]